Organism: Rattus norvegicus
Source: PhosphoSitePlus kinase-substrate dataset
Notation: residue and position, then seven residues on each side, with modifiable residues in lower case

Substrates (21):
- Actr3 (actin related protein 3): T257 SkWIkQYtGVNAISK in Actin (in vitro, cow kinase)
- Akap12 (A-kinase anchoring protein 12): S614 KKRVRRPsESDKEEE in WSK (in vitro, cow kinase)
- Cavin1 (caveolae associated protein 1): T304 DKLRKsFtPDHVVyA in PTRF_SDPR (in vitro, cow kinase); S368 TDLLRGssPDVHTLL (in vitro, cow kinase); S302 SRDKLRKsFtPDHVV in PTRF_SDPR (in vitro, cow kinase); S367 ETDLLRGssPDVHTL (in vitro, cow kinase)
- Crip2 (cysteine-rich protein 2): S104 RTEERKTsGPPKGPS (in vivo, human kinase)
- Gria2 (glutamate ionotropic receptor AMPA type subunit 2): S697 KMWTYMRsAEPSVFV in Lig_chan (in vitro, cow kinase)
- Grm7 (glutamate metabotropic receptor 7): S862 NVQKRKRsFKAVVTA (in vitro, human kinase)
- Gsk3b (glycogen synthase kinase 3 beta): S9 SGRPRTTsFAESCKP (in vitro, human kinase)
- Gucy1a1 (guanylate cyclase 1 soluble subunit alpha 1): S64 SHPQRKTsRNRVYLH (in vivo, human kinase)
- Itpr1 (inositol 1,4,5-trisphosphate receptor, type 1): S1589 RNAARRDsVLAASRD (in vitro, human kinase); S1756 RPSGRREsLTSFGNG (in vitro, human kinase)
- Mcam (melanoma cell adhesion molecule): S426 LNRTRRVsVGIFGSP (in vitro, cow kinase)
- Mdh1 (malate dehydrogenase 1): S241 VIkARKLsSAMSAAK in Ldh_1_C (in vitro, cow kinase)
- Mylk (myosin light chain kinase): S1816 GLsGRKSsTGsPTsP (in vitro, cow kinase)
- Pdlim4 (PDZ and LIM domain 4): S119 PATsRRssIsGIsLE (in vitro, cow kinase); S118 sPATsRRssIsGIsL (in vitro, cow kinase)
- Ppp1r12a (protein phosphatase 1, regulatory subunit 12A): S696 QARQSRRstQGVTLT (in vivo, human kinase); T697 ARQSRRstQGVTLTD (in vivo, human kinase)
- Ppp1r17 (protein phosphatase 1, regulatory subunit 17): T123 KRPRRKDtPAFHVPP (in vitro, mouse kinase); T72 KKPRRKDtPALHIPP (in vitro, mouse kinase)
- Septin3 (septin 3): S91 SQVSRKAsSWNREEK in Septin (in vitro, cow kinase)
- Serpina1 (serpin family A member 1): S45 SPTYRKIsSNLADFA (in vitro, cow kinase)
- Sf1 (splicing factor 1): S20 PSkKRKRsRWNQDTM in SF1-HH (in vivo, human kinase); S20 PSkKRKRsRWNQDTM in SF1-HH (in vitro, cow kinase)
- Stub1 (STIP1 homology and U-box containing protein 1): S20 LGtGGGGsPDKsPSA (in vivo and in vitro)
- Synm (synemin): S777 EVDDVsPsPKGFIEE (in vitro, cow kinase)
- Ttn (titin): S3986 REQASLFsEWLRNID (in vitro, human kinase); S3658 ETSARGLsVQAFDSE (in vitro, human kinase); S935 GNGKAMTsAKLTVGE in I-set (in vitro, cow kinase)

Kinase: Prkg1 (protein kinase cGMP-dependent 1)
